COR1 (SGD:S000000141)
Organism: Saccharomyces cerevisiae S288C
Type: Gene Ontology causal activity model

Annotated activities:
- COR1 acts in aerobic respiration [PMID 2174874]
Other statements:
- COR1 (contributes to quinol-cytochrome-c reductase activity) [PMID 3023384]
- COR1 (located in mitochondrion) [PMID 16823961]
- COR1 (part of respiratory chain complex III) [PMID 3023384]